Organism: Xanthomonas oryzae pv. oryzae (strain PXO99A)

Sub-pathway: L-histidine from 5-phospho-alpha-D-ribose 1-diphosphate
Step 1 of 9: ATP phosphoribosyltransferase, gene hisG (PXO_00832), UniProt B2SKN9, EC 2.4.2.17
  1-(5-phospho-beta-D-ribosyl)-ATP + diphosphate = 5-phospho-alpha-D-ribose 1-diphosphate + ATP [RHEA:18473]
  Cofactors: Mg(2+)
  Regulation: Feedback inhibited by histidine.
  Location: Cytoplasm
  Function: Catalyzes the condensation of ATP and 5-phosphoribose 1-diphosphate to form N'-(5'-phosphoribosyl)-ATP (PR-ATP). Has a crucial role in the pathway because the rate of histidine biosynthesis seems to be controlled primarily by regulation of HisG enzymatic activity.
  Evidence for the pathway: by sequence model
Step 4 of 9: 1-(5-phosphoribosyl)-5-[(5-phosphoribosylamino)methylideneamino] imidazole-4-carboxamide isomerase, gene hisA (PXO_00837), UniProt B2SKN4, EC 5.3.1.16
  1-(5-phospho-beta-D-ribosyl)-5-[(5-phospho-beta-D-ribosylamino)methylideneamino]imidazole-4-carboxamide = 5-[(5-phospho-1-deoxy-D-ribulos-1-ylimino)methylamino]-1-(5-phospho-beta-D-ribosyl)imidazole-4-carboxamide [RHEA:15469]
  Location: Cytoplasm
  Evidence for the pathway: by sequence model
Step 6 of 9: Histidine biosynthesis bifunctional protein HisB, gene hisB (PXO_00835), UniProt B2SKN6, EC 3.1.3.15, 4.2.1.19
  D-erythro-1-(imidazol-4-yl)glycerol 3-phosphate = 3-(imidazol-4-yl)-2-oxopropyl phosphate + H2O [RHEA:11040]
  L-histidinol phosphate + H2O = L-histidinol + phosphate [RHEA:14465]
  Cofactors: Mg(2+)
  Location: Cytoplasm
  Evidence for the pathway: by sequence model
Step 8 of 9: Histidine biosynthesis bifunctional protein HisB, gene hisB (PXO_00835), UniProt B2SKN6, EC 3.1.3.15, 4.2.1.19
  D-erythro-1-(imidazol-4-yl)glycerol 3-phosphate = 3-(imidazol-4-yl)-2-oxopropyl phosphate + H2O [RHEA:11040]
  L-histidinol phosphate + H2O = L-histidinol + phosphate [RHEA:14465]
  Cofactors: Mg(2+)
  Location: Cytoplasm
  Evidence for the pathway: by sequence model

Pathway: L-histidine biosynthesis (amino-acid biosynthesis) in Xanthomonas oryzae pv. oryzae (strain PXO99A).
